A compound

[Properties]
* Formula: C34H43N6O21P
* Exact mass: 902.2219
* Mol weight: 902.71

[Reactions]
* ATP + Coenzyme F420 + L-Glutamate <=> ADP + this compound + Orthophosphate (R09401, EC 6.3.2.32)

[Pathways]
* Methane metabolism (map00680)
* Metabolic pathways (map01100)
* Microbial metabolism in diverse environments (map01120)

The compound described above: Coenzyme F420-3
KEGG compound C19151
Also called: Coenzyme alpha-F420-3

[Cross-references]
* CAS: 106324-58-7
* PubChem: 124489823
* PDB-CCD: 6J4[PDBj]
